Avosentan
Homo sapiens, Comparative Toxicogenomics Database, MeSH C484919

Avosentan results in increased expression of protein:
- FSHB, LHB (PMID 17190377)

Interactions in context:
- Avosentan affects the reaction [[Ethinyl Estradiol co-treated with Levonorgestrel] affects the expression of FSHB protein] (PMID 17190377)
- Avosentan affects the reaction [[Ethinyl Estradiol co-treated with Levonorgestrel] affects the expression of LHB protein] (PMID 17190377)
